UTP18: pathway-derived functional interactions
Reactome functional interaction network. Organism: Homo sapiens.

UTP18 acts on [activation, same complex, shared input] BMS1, DCAF13, DDX47, DDX49, DDX52, DHX37, EMG1, FBL, IMP3, IMP4, KRR1, MPHOSPH10, NOC4L, NOP14, NOP56, NOP58, PDCD11, PWP2, RCL1, RRP9, SNU13, TBL3, UTP11, UTP14A, UTP20, UTP25, UTP3, UTP6, WDR3, WDR36, WDR46.
UTP18 acts on and is acted on by [activation, catalysis] XRN2.
UTP18 acts on and is acted on by [activation, same complex, shared input] FCF1, RPS14, RPS2, RPS6, RPS7, RPS9.
UTP18 is acted on by [activation, catalysis, same reaction] MTREX.
UTP18 is acted on by [activation, catalysis] EXOSC10, EXOSC5.
UTP18 is acted on by [activation, same complex, shared input] HEATR1, NOL11, UTP15, UTP4, WDR43, WDR75.
UTP18 is acted on by [activation] BOP1, FTSJ3, NIP7, NOL12, RBM28, RPS11, RPS13, RPS15A, RPS16, RPS23, RPS24, RPS27, RPS27L, RPS28, RPS3A, RPS5, RPS8, RRP1.
UTP18 is acted on by [catalysis] C1D, EXOSC1, EXOSC2, EXOSC3, EXOSC4, EXOSC6, EXOSC7, EXOSC8, EXOSC9, MPHOSPH6.
UTP18 is functionally linked, without direction, to [same complex, shared input] NOL6, RRP36, RRP7A.
UTP18 is functionally linked, without direction, to [same reaction] NCL.